nucleoside and nucleotide degradation (archaea) (MetaCyc pathway; reactions matched in BKMS-react)

- ribulose-bisphosphate carboxylase (EC 4.1.1.39) [Arabidopsis thaliana rbcL]: 2 3-phospho-D-glycerate + 2 H+ = D-ribulose 1,5-bisphosphate + CO2 + H2O
   note: multi-step reaction (isomerization, carboxylation, hydration and cleavage); natural substrates, multi-step reaction
   ids: KEGG R00024; MetaCyc RIBULOSE-BISPHOSPHATE-CARBOXYLASE-RXN; SABIO-RK 9130; BRENDA BR297
- purine-nucleoside phosphorylase (EC 2.4.2.1) [Homo sapiens LACC1, PNP; Mus musculus Lacc1, Pnp; Saccharomyces cerevisiae S288C PNP1; Escherichia coli K-12 deoD, pgeF, ppnP, xapA; Bacillus subtilis subsp. subtilis str. 168 deoD, pgeF, punA]; guanosine phosphorylase (EC 2.4.2.15); S-methyl-5'-thioadenosine phosphorylase (EC 2.4.2.28) [Homo sapiens LACC1, MTAP; Mus musculus Lacc1, Mtap; Saccharomyces cerevisiae S288C MEU1; Escherichia coli K-12 pgeF]: guanosine + phosphate = guanine + alpha-D-ribose 1-phosphate
   note: This is a specific case of the non-specific reaction catalyzed by purine-nucleoside phosphorylase |FRAME:PNP-RXN|.  Even though a different EC reaction (EC 2.4.2.15) describes this specific reaction, the E. coli enzyme has been associated with this reaction, since EC 2.4.2.15 was defined for a much more specific rabbit bone marrow enzyme |CITS: [14008731]|.   ; natural substrates
   ids: KEGG R02147; MetaCyc RXN0-5199; SABIO-RK 187; BRENDA BR44271
- pyrimidine-nucleoside phosphorylase (EC 2.4.2.2) [Escherichia coli K-12 ppnP; Bacillus subtilis subsp. subtilis str. 168 pdp]; uridine phosphorylase (EC 2.4.2.3) [Homo sapiens UPP1, UPP2; Mus musculus Upp1, Upp2; Escherichia coli K-12 udp]; thymidine phosphorylase (EC 2.4.2.4) [Homo sapiens TYMP; Mus musculus Tymp; Escherichia coli K-12 deoA]: uridine + phosphate = uracil + alpha-D-ribose 1-phosphate
   note: natural substrates
   ids: KEGG R01876; MetaCyc URPHOS-RXN; SABIO-RK 204; BRENDA BR47549
- AMP phosphorylase (EC 2.4.2.57): UMP + phosphate = uracil + alpha-D-ribose 1,5-bisphosphate
   note: natural substrates
   ids: MetaCyc RXN-14700; BRENDA BR50877
- cytidine kinase (EC 2.7.1.213); uridine/cytidine kinase (EC 2.7.1.48) [Homo sapiens UCK1, UCK2, UCKL1; Mus musculus Uck1, Uck2, Uckl1; Saccharomyces cerevisiae S288C DAS2, URK1; Escherichia coli K-12 udk; Arabidopsis thaliana UKL1, UKL2, UKL3, UKL4, UKL5; Bacillus subtilis subsp. subtilis str. 168 udk]; deoxycytidine kinase (EC 2.7.1.74) [Homo sapiens DCK, TK2; Mus musculus Dck, Tk2; Bacillus subtilis subsp. subtilis str. 168 dck]; 2'-deoxyadenosine kinase (EC 2.7.1.76) [Homo sapiens DCK, DGUOK; Mus musculus Dck, Dguok; Bacillus subtilis subsp. subtilis str. 168 dck]; broad specificity nucleoside kinase (EC 2.7.1.B20); deoxynucleoside kinase (EC 2.7.1.145): ATP + cytidine = ADP + CMP
   note: natural substrates
   ids: KEGG R00513; MetaCyc CYTIKIN-RXN; SABIO-RK 212; BRENDA BR51546
- purine-nucleoside phosphorylase (EC 2.4.2.1) [Homo sapiens LACC1, PNP; Mus musculus Lacc1, Pnp; Saccharomyces cerevisiae S288C PNP1; Escherichia coli K-12 deoD, pgeF, ppnP, xapA; Bacillus subtilis subsp. subtilis str. 168 deoD, pgeF, punA]; S-methyl-5'-thioadenosine phosphorylase (EC 2.4.2.28) [Homo sapiens LACC1, MTAP; Mus musculus Lacc1, Mtap; Saccharomyces cerevisiae S288C MEU1; Escherichia coli K-12 pgeF]; S-methyl-5'-thioinosine phosphorylase (EC 2.4.2.44): adenosine + phosphate = adenine + alpha-D-ribose 1-phosphate
   note: natural substrates
   ids: KEGG R01561; MetaCyc ADENPHOSPHOR-RXN; SABIO-RK 133; BRENDA BS323170
- alpha-D-ribose-1-phosphate 5-kinase (ADP) (EC 2.7.1.212): ADP + alpha-D-ribose 1-phosphate = AMP + alpha-D-ribose 1,5-bisphosphate
   note: natural substrates
   ids: MetaCyc RXN-17337; BRENDA BR51547
- ribose 1,5-bisphosphate isomerase (EC 5.3.1.29): alpha-D-ribose 1,5-bisphosphate = D-ribulose 1,5-bisphosphate
   note: natural substrates
   ids: MetaCyc RXN-8801; BRENDA BR50764
- AMP phosphorylase (EC 2.4.2.57): CMP + phosphate = cytosine + alpha-D-ribose 1,5-bisphosphate
   note: natural substrates
   ids: MetaCyc RXN-14699; BRENDA BR50876
- AMP phosphorylase (EC 2.4.2.57): AMP + phosphate = adenine + alpha-D-ribose 1,5-bisphosphate
   note: natural substrates
   ids: MetaCyc RXN-8800; BRENDA BR50875
Gene names in square brackets are Swiss-Prot proteins with that EC number.